Organism: Homo sapiens
Source: CollecTRI
Content: signed transcription factor to target gene interactions collected from curated and text-mined resources

Activated targets (11):
- CCL7 (C-C motif chemokine ligand 7): CytReg; PMID 19299558
- EPOR (erythropoietin receptor): ExTRI, NTNU curated; PMID 21900195
- IL10 (interleukin 10): CytReg; PMID 19299558
- BBC3 (BCL2 binding component 3): SIGNOR, TRRUST; PMID 16828711
- HBA2 (hemoglobin subunit alpha 2): SIGNOR; PMID 15958056
- HBB (hemoglobin subunit beta): SIGNOR; PMID 15958056
- IL1A (interleukin 1 alpha): CytReg; PMID 19299558
- CCL2 (C-C motif chemokine ligand 2): CytReg; PMID 19299558
- IL19 (interleukin 19): CytReg; PMID 19299558
- IGFBP5 (insulin like growth factor binding protein 5): TRRUST; PMID 17242174
- CDKN1A (cyclin dependent kinase inhibitor 1A): SIGNOR, TRRUST; PMID 16828711

Repressed targets (12):
- GAS2 (growth arrest specific 2): ExTRI, NTNU curated, TRRUST; PMID 20679491
- ITGA2B (integrin subunit alpha 2b): GEREDB; PMID 12739001
- ABCB1 (ATP binding cassette subfamily B member 1): ExTRI, NTNU curated; PMID 15235109
- CR1 (complement C3b/C4b receptor 1 (Knops blood group)): ExTRI, NTNU curated; PMID 10597047, 12220513
- STAT3 (signal transducer and activator of transcription 3): ExTRI, NTNU curated; PMID 15229229
- GP1BA (glycoprotein Ib platelet subunit alpha): ExTRI, GEREDB, NTNU curated; PMID 12739001
- MMP3 (matrix metallopeptidase 3): ExTRI, NTNU curated; PMID 10913166, 11439334
- BCL2L1 (BCL2 like 1): ExTRI, NTNU curated; PMID 12960174
- IL3 (interleukin 3): ExTRI, NTNU curated; PMID 10023677
- IL12B (interleukin 12B): CytReg; PMID 19299558
- FPGS (folylpolyglutamate synthase): ExTRI, NTNU curated; PMID 20538338
- MAD2L1 (mitotic arrest deficient 2 like 1): TRRUST; PMID 20190817

Targets with no sign in the literature, counted as activated by default (4):
- FAP (fibroblast activation protein alpha): ExTRI, NTNU curated; PMID 22262849
- PTPN13 (protein tyrosine phosphatase non-receptor type 13): ExTRI, NTNU curated; PMID 22262849
- FLI1 (Fli-1 proto-oncogene, ETS transcription factor): ExTRI, GOA, NTNU curated; PMID 17606295, 19829305
- VEGFA (vascular endothelial growth factor A): GEREDB; PMID 20412772

Transcription factor: ETV6 (ETS variant transcription factor 6)
